Oxidative phosphorylation in Mycolicibacterium paratuberculosis (strain ATCC BAA-968 / K-10) (Mycobacterium paratuberculosis)

Class: Energy metabolism

Member: Probable cytochrome c oxidase subunit 1, gene ctaD (MAP_3091c), UniProt Q73VC3, EC 7.1.1.9
  4 Fe(II)-[cytochrome c] + O2 + 8 H(+)(in) = 4 Fe(III)-[cytochrome c] + 2 H2O + 4 H(+)(out) [RHEA:11436]
  Cofactors: Cu(2+), heme
  Location: Cell membrane; Multi-pass membrane protein
  Function: Cytochrome c oxidase is the component of the respiratory chain that catalyzes the reduction of oxygen to water. Subunits 1-3 form the functional core of the enzyme complex. CO I is the catalytic subunit of the enzyme. Electrons originating in cytochrome c are transferred via the copper A center of subunit 2 and heme A of subunit 1 to the bimetallic center formed by heme A3 and copper B (By similarity).
